One subsystem of iRhto1108C (BioModels MODEL2408140001), a genome-scale metabolic model of an unnamed organism: 21 reactions and 17 genes.
The model assigns no subsystems; reactions are grouped by the KEGG pathway of their KEGG reaction, so a group may be only a fragment of its pathway.

reaction | equation | compartment | EC | gene rule | PMID
dolichol kinase | CTP + Dolichol C15H28O => CDP + dolichyl phosphate + H+ | cytoplasm | 2.7.1.108 | SEC59 [rt0544] | -
dolichyl-phosphate D-mannosyltransferase | dolichyl phosphate [cytoplasm] + GDP-alpha-D-mannose [cytoplasm] => dolichyl D-mannosyl phosphate [endoplasmic reticulum] + GDP [cytoplasm] | several | 2.4.1.83 | DPM1 [rt5116] | -
N-glycan synthesis, step 8 (ALG3) | (GlcNAc)2 (Man)5 (PP-Dol)1 + dolichyl D-mannosyl phosphate <=> (GlcNAc)2 (Man)6 (PP-Dol)1 + dolichyl phosphate + H+ | endoplasmic reticulum | 2.4.1.258 | ALG3 [rt5214] | -
N-glycan synthesis, step 9 (ALG9) | (GlcNAc)2 (Man)6 (PP-Dol)1 + dolichyl D-mannosyl phosphate <=> (GlcNAc)2 (Man)7 (PP-Dol)1 + dolichyl phosphate + H+ | endoplasmic reticulum | 2.4.1.259 | ALG9 [rt0671] | -
N-glycan synthesis, step 10 (ALG12) | (GlcNAc)2 (Man)7 (PP-Dol)1 + dolichyl D-mannosyl phosphate <=> (GlcNAc)2 (Man)8 (PP-Dol)1 + dolichyl phosphate + H+ | endoplasmic reticulum | 2.4.1.260 | ALG12 [rt2904] | -
N-glycan synthesis, step 11 (ALG9) | (GlcNAc)2 (Man)8 (PP-Dol)1 + dolichyl D-mannosyl phosphate <=> (GlcNAc)2 (Man)9 (PP-Dol)1 + dolichyl phosphate + H+ | endoplasmic reticulum | 2.4.1.261 | ALG9 [rt0671] | -
N-glycan synthesis, step 12 (ALG6) | (GlcNAc)2 (Man)9 (PP-Dol)1 + Dolichyl beta-D-glucosyl phosphate <=> (Glc)1 (GlcNAc)2 (Man)9 (PP-Dol)1 + dolichyl phosphate + H+ | endoplasmic reticulum | 2.4.1.267 | ALG6 [rt2573] | -
N-glycan synthesis, step 13 (ALG8) | (Glc)1 (GlcNAc)2 (Man)9 (PP-Dol)1 + Dolichyl beta-D-glucosyl phosphate <=> (Glc)2 (GlcNAc)2 (Man)9 (PP-Dol)1 + dolichyl phosphate + H+ | endoplasmic reticulum | 2.4.1.265 | ALG8 [rt6611] | -
N-glycan synthesis, step 14 (ALG10) | (Glc)2 (GlcNAc)2 (Man)9 (PP-Dol)1 + Dolichyl beta-D-glucosyl phosphate <=> (Glc)3 (GlcNAc)2 (Man)9 (PP-Dol)1 + dolichyl phosphate + H+ | endoplasmic reticulum | 2.4.1.256 | DIE2 [rt2972] | -
N-glycan synthesis, step 15 (STT) | (Glc)3 (GlcNAc)2 (Man)9 (PP-Dol)1 <=> (Glc)3 (GlcNAc)2 (Man)9 (Asn)1 + Dolichyl diphosphate + H+ | endoplasmic reticulum | 2.4.99.18 | STT3 [rt3790] | -
N-glycan synthesis, step 16 (GCS1) | (Glc)3 (GlcNAc)2 (Man)9 (Asn)1 + H2O <=> (Glc)2 (GlcNAc)2 (Man)9 (Asn)1 + D-glucose | endoplasmic reticulum | 3.2.1.106 | CWH41 [rt1613] | -
N-glycan synthesis, step 17 (GANAB) | (Glc)2 (GlcNAc)2 (Man)9 (Asn)1 + H2O <=> (Glc)1 (GlcNAc)2 (Man)9 (Asn)1 + D-glucose | endoplasmic reticulum | 3.2.1.207 | ROT2 [rt1802] | -
N-glycan synthesis, step 18 (GANAB) | (Glc)1 (GlcNAc)2 (Man)9 (Asn)1 + H2O <=> (GlcNAc)2 (Man)9 (Asn)1 + D-glucose | endoplasmic reticulum | 3.2.1.207 | ROT2 [rt1802] | -
dolichyl diphosphate phosphatase | Dolichyl diphosphate + H2O <=> dolichyl phosphate + H+ + phosphate | cytoplasm | 3.6.1.43 | CAX4 [rt5681] | -
dolichyl-phosphate glucosetransferase | dolichyl phosphate + UDP-D-glucose <=> Dolichyl beta-D-glucosyl phosphate + UDP | cytoplasm | - | ALG5 [rt3441] | -
N-glycan synthesis, step 1 (ALG7) | dolichyl phosphate + UDP-N-acetyl-alpha-D-glucosamine => (GlcNAc)1 (PP-Dol)1 + UMP | cytoplasm | 2.7.8.15 | ALG7 [rt2834] | -
N-glycan synthesis, step 3 (ALG1) | (GlcNAc)2 (PP-Dol)1 + GDP-alpha-D-mannose <=> (GlcNAc)2 (Man)1 (PP-Dol)1 + GDP + H+ | cytoplasm | 2.4.1.142 | ALG1 [rt6298] | -
N-glycan synthesis, step 4 (ALG2) | (GlcNAc)2 (Man)1 (PP-Dol)1 + GDP-alpha-D-mannose <=> (GlcNAc)2 (Man)2 (PP-Dol)1 + GDP + H+ | cytoplasm | 2.4.1.132 | ALG2 [rt1727] | -
N-glycan synthesis, step 4 (ALG2) | (GlcNAc)2 (Man)2 (PP-Dol)1 + GDP-alpha-D-mannose <=> (GlcNAc)2 (Man)3 (PP-Dol)1 + GDP + H+ | cytoplasm | 2.4.1.257 | ALG2 [rt1727] | -
N-glycan synthesis, step 6 (ALG11) | (GlcNAc)2 (Man)3 (PP-Dol)1 + GDP-alpha-D-mannose <=> (GlcNAc)2 (Man)4 (PP-Dol)1 + GDP + H+ | cytoplasm | 2.4.1.131 | ALG11 [rt1577] | -
N-glycan synthesis, step 7 (ALG11) | (GlcNAc)2 (Man)4 (PP-Dol)1 + GDP-alpha-D-mannose <=> (GlcNAc)2 (Man)5 (PP-Dol)1 + GDP + H+ | cytoplasm | 2.4.1.131 | ALG11 [rt1577] | -

Genes: SEC59, DPM1, CAX4, ALG5, ALG7, ALG1, ALG2, ALG11, ALG3, ALG9, ALG12, ALG6, ALG8, DIE2, STT3, CWH41, ROT2

Subsystem: N-Glycan biosynthesis